Organism: Mus musculus
Source: miRTarBase
Content: experimentally tested microRNA to target interactions; genes are those of the organism named

Weak evidence from HITS-CLIP聽, PMID 24038734 (1):
Tnfrsf10b

microRNA: hsa-miR-3649
